Pathway figure: Biochemical Mapping of Pyrodinium bahamense Unveils Molecular Underpinnings behind Organismal Processes
Paper: Biochemical Mapping of Pyrodinium bahamense Unveils Molecular Underpinnings behind Organismal Processes. Bryan John J. Subong, et al. Int J Mol Sci. 2021 Dec;22(24):13332. PMC8706660, F4

Caption: Dimethylsulfoniopropionate degradation through the cleavage pathway. Propionyl-CoA synthetase and acryloyl-CoA reductase (in green) were identified in P. bahamense using Marinovum algicola reference database. These enzymes are mainly involved in the cleavage pathway for the degradation of dimethylsulfoniopropionate. Propionyl-CoA synthetase catalyzes the conversion of acrylate to acryloyl-CoA. Acryloyl-CoA is then converted to propionyl-CoA through catalysis of acryloyl-CoA reductase. The presence of these proteins in the proteome of P. bahamense corroborates the previous reports on the role of associated bacteria in this process. This process is also likely to contribute to the cellular energetics of P. bahamense through the generation of propionyl-CoA, an intermediate for the biosynthesis of precursors in the Krebs cycle. Highlighted proteins in green were detected in the present study. Figure was adapted from Bullock et al., 2017 [].
